Ligand: Fn1
Organism: Rattus norvegicus
Protein name: Fibronectin

Receptors in cell-cell communication lists:
1. Cd248: listed by ConnectomeDB2025; inferred from the human pair; PMID 17986615
2. Cd44 (CD44 antigen): listed by ConnectomeDB2025; inferred from the human pair; PMID 1730778
3. Col13a1: listed by ConnectomeDB2025; inferred from the human pair; PMID 11956183
4. Dpp4 (Dipeptidyl peptidase 4): listed by ConnectomeDB2025; PMID 12716896
5. Flrt2 (Leucine-rich repeat transmembrane protein FLRT2): listed by ConnectomeDB2025; inferred from the human pair; PMID 24585683
6. Itga2: listed by ConnectomeDB2025; inferred from the human pair; PMID 7688313
7. Itga2b: listed by ConnectomeDB2025; inferred from the human pair; PMID 15031111, 26631735, 8663002
8. Itga3: listed by ConnectomeDB2025; inferred from the human pair; PMID 26318455
9. Itga4: listed by ConnectomeDB2025; inferred from the human pair; PMID 9117345
10. Itga5: listed by ConnectomeDB2025; inferred from the human pair; PMID 36812915, 9211865
11. Itga8: listed by ConnectomeDB2025; inferred from the human pair; PMID 7559467, 7626807
12. Itga9: listed by ConnectomeDB2025; inferred from the human pair; PMID 11839764
13. Itgav: listed by ConnectomeDB2025; inferred from the human pair; PMID 15031111, 1693626, 18599809, 33141174
14. Itgb1 (Integrin beta-1): listed by ConnectomeDB2025; inferred from the human pair; PMID 18599809, 26318455, 33962943, 36812915
15. Itgb3 (Integrin beta-3): listed by ConnectomeDB2025; inferred from the human pair; PMID 15031111, 26631735, 28092265
16. Itgb6 (Integrin beta-6): listed by ConnectomeDB2025; inferred from the human pair; PMID 1532572
17. Itgb7: listed by ConnectomeDB2025; inferred from the human pair; PMID 1372909
18. Itgb8: listed by ConnectomeDB2025; inferred from the human pair; PMID 7542940
19. Mag (Myelin-associated glycoprotein): listed by ConnectomeDB2025; inferred from the human pair; PMID 11423128
20. Sdc2 (Syndecan-2): listed by ConnectomeDB2025; inferred from the human pair; PMID 10772816
21. Sdc4 (Syndecan-4): listed by ConnectomeDB2025; inferred from the human pair; PMID 11731446
22. Tshr (Thyrotropin receptor): listed by ConnectomeDB2025; inferred from the human pair; PMID 11981027